MNXR117244: reaction in the MetaNetX namespace

Reaction: a [DsrE protein] persulfide (MNXM147933) + a [DsrC protein]-dithiol (MNXM727374) = a [DsrE protein]-L-cysteine (MNXM147934) + a [DsrC]-S-sulfanyl-L-cysteine (MNXM739903)
Mass and charge balanced.
Compounds:
- a [DsrE protein] persulfide (MNXM147933; metacycM:DsrE-Persulfides), C3H5NOS2*2, charge 0, SMILES [*]N[C@@H](CSS)C([*])=O
- a [DsrC protein]-dithiol (MNXM727374; metacycM:DsrC-L-Cysteine), C6H10N2O2S2*3, charge 0, SMILES [*]N[C@@H](CS)C(=O)[*]N[C@@H](CS)C([*])=O
- a [DsrE protein]-L-cysteine (MNXM147934; metacycM:DsrE-L-Cysteine), C3H5NOS*2, charge 0, SMILES [*]N[C@@H](CS)C([*])=O
- a [DsrC]-S-sulfanyl-L-cysteine (MNXM739903; metacycM:DsrC-persulfides), C6H10N2O2S3*3, charge 0, SMILES [*]N[C@@H](CS)C(=O)[*]N[C@@H](CSS)C([*])=O
EC numbers: 2.8.1

The same reaction in each source database:
- MetaCyc RXN-11942: a [DsrE protein] persulfide + a [DsrC protein]-dithiol => a [DsrE protein]-L-cysteine + a [DsrC]-S-sulfanyl-L-cysteine
